Psoriasis: A mixed autoimmune and autoinflammatory disease
Psoriasis: A mixed autoimmune and autoinflammatory disease. Yun Liang, et al. Curr Opin Immunol. ;49:1-8. PMC5705427, F3

Autoimmune vs. inflammatory responses in psoriasis. A) Antigen presentation plays a key role in psoriasis. Two endoplasmic aminopeptidases involved in processing of peptide antigens; ERAP1 and ERAP2, are established susceptibility genes in psoriasis along with HLA-Cw6 (highlighted in red). These have a role in processing and presenting antigens to CD8+ T cells, which on activation release pro-inflammatory cytokines including IL-17, TNF-α and IFN-γ. Another antigen presenting pathway involved in psoriasis involves presentation of lipid antigens to T and NKT cells through surface CD1 molecules. No susceptibility genes have yet been identified in that pathway. B) keratinocytes are the principal producer of IL-36 cytokines. Their expression is induced by pro-inflammatory cytokines including IL-1, IL-17 and TNF-α. Release of IL-36 cytokines from keratinocytes is triggered by danger signals such as ATP. Secreted IL-36 cytokines are found in full-length form (fIL-36), and have minimal biologic activity. When exposed to neutrophil nets, neutrophil proteases, or keratinocyte derived proteases (cathepsin S), fIL-36 is converted into a shorter, more active form (truncated IL-36; tIL-36). Truncated IL-36 (tIL-36) has approximately 500-fold increase (500×) in biologic activity. IL-36 cytokines act on the IL-36 receptor and induce expression of more IL-36 thereby promoting a self-sustaining cycle of inflammation that brings in additional leukocytes. Keratinocytes may regulate this process through secretion of serine-protease inhibitors such as serpin A1 and serpin A3, or the IL-36 receptor antagonist (IL-36RA). The three genetic variants associated with pustular psoriasis (IL36RN, CARD14, and AP1S3, highlighted in red) are involved in this process.

Possible Homo sapiens genes, matched automatically to the figure's text: ERAP1, ERAP2, CARD14, CXCL1, CXCL2
